Dietary Fats (part 7 of 22)
Rattus norvegicus, Comparative Toxicogenomics Database, MeSH D004041

- [Dietary Fats co-treated with Streptozocin] inhibits the reaction [Ovalbumin results in increased expression of MIR152 mRNA] (PMID 36547818)
- Metformin promotes the reaction [[Dietary Fats co-treated with Streptozocin] inhibits the reaction [Ovalbumin results in increased expression of MIR152 mRNA]] (PMID 36547818)
- icariin inhibits the reaction [Dietary Fats results in decreased expression of MIR206 mRNA] (PMID 37888945)
- [Dietary Fats co-treated with Dust] affects the expression of MIR34A mRNA (PMID 34745924)
- Gallic Acid affects the reaction [[Dietary Fats co-treated with Dust] affects the expression of MIR34A mRNA] (PMID 34745924)
- [[Dietary Fats co-treated with Cholecalciferol] affects the susceptibility to Particulate Matter] which affects the expression of MMP2 mRNA (PMID 39671242)
- [[Dietary Fats co-treated with Cholecalciferol] affects the susceptibility to Particulate Matter] which affects the expression of MMP2 protein (PMID 39671242)
- [Ethanol co-treated with Dietary Fats] results in increased expression of MMP3 mRNA (PMID 21051528)
- [[Dietary Fats co-treated with Cholecalciferol] affects the susceptibility to Particulate Matter] which affects the expression of MMP9 mRNA (PMID 39671242)
- [[Dietary Fats co-treated with Cholecalciferol] affects the susceptibility to Particulate Matter] which affects the expression of MMP9 protein (PMID 39671242)
- [Ethanol co-treated with Dietary Fats co-treated with Acetylcysteine] results in increased expression of MMP9 mRNA (PMID 21051528)
- [Ethanol co-treated with Dietary Fats] results in increased expression of MMP9 mRNA (PMID 21051528)
- [Dietary Fats co-treated with Cholesterol, Dietary co-treated with cyanoginosin LR] results in increased expression of MSLN mRNA (PMID 34740672)
- [dapagliflozin co-treated with Atorvastatin] inhibits the reaction [[Dietary Fats co-treated with Fructose] results in increased expression of and results in increased phosphorylation of MTOR protein] (PMID 34939712)
- [Dietary Fats co-treated with Fructose] results in increased expression of and results in increased phosphorylation of MTOR protein (PMID 34939712)
- Diosgenin inhibits the reaction [Dietary Fats results in increased expression of MTOR mRNA] (PMID 39536891)
- Diosgenin inhibits the reaction [Dietary Fats results in increased phosphorylation of MTOR protein] (PMID 39536891)
- Simvastatin inhibits the reaction [Dietary Fats results in increased expression of MTOR mRNA] (PMID 39536891)
- Simvastatin inhibits the reaction [Dietary Fats results in increased phosphorylation of MTOR protein] (PMID 39536891)
- [Dietary Fats co-treated with Ethanol] results in decreased expression of MTTP mRNA (PMID 24275070)
- [[Air Pollutants results in increased abundance of Ozone] which co-treated with Dietary Fats] results in decreased expression of MVD mRNA (PMID 36412511)
- [2-amino-1-methyl-6-phenylimidazo(4,5-b)pyridine co-treated with Dietary Fats] results in increased expression of MYC mRNA (PMID 18283038, 18616682)
- [2-amino-1-methyl-6-phenylimidazo(4,5-b)pyridine co-treated with Dietary Fats] results in increased expression of MYC protein (PMID 18283038, 18616682)
- Caffeine promotes the reaction [[2-amino-1-methyl-6-phenylimidazo(4,5-b)pyridine co-treated with Dietary Fats] results in increased expression of MYC mRNA] (PMID 18283038)
- [Dietary Fats co-treated with 2-amino-1-methyl-6-phenylimidazo(4,5-b)pyridine] results in increased expression of MYC mRNA (PMID 8603490)
- Plant Preparations promotes the reaction [[2-amino-1-methyl-6-phenylimidazo(4,5-b)pyridine co-treated with Dietary Fats] results in increased expression of MYC mRNA] (PMID 18283038)
- Atorvastatin inhibits the reaction [[Dietary Fats co-treated with Ergocalciferols] results in increased expression of MYD88 mRNA] (PMID 38213245)
- Atorvastatin inhibits the reaction [[Dietary Fats co-treated with Ergocalciferols] results in increased expression of MYD88 protein] (PMID 38213245)
- [Dietary Fats co-treated with Ergocalciferols] results in increased expression of MYD88 mRNA (PMID 38213245)
- [Dietary Fats co-treated with Ergocalciferols] results in increased expression of MYD88 protein (PMID 38213245)
- Taohong Siwu decoction II inhibits the reaction [[Dietary Fats co-treated with Ergocalciferols] results in increased expression of MYD88 mRNA] (PMID 38213245)
- Taohong Siwu decoction II inhibits the reaction [[Dietary Fats co-treated with Ergocalciferols] results in increased expression of MYD88 protein] (PMID 38213245)
- [Chlorpyrifos co-treated with Dietary Fats] results in increased expression of MYH1 mRNA (PMID 32289335)
- Capsaicin inhibits the reaction [Dietary Fats results in decreased expression of MYL1 protein] (PMID 20359164)
- 4-(3-(2-propyl-3-hydroxy-4-acetyl)phenoxy)propyloxyphenoxy acetic acid affects the reaction [Dietary Fats affects the expression of NAMPT mRNA] (PMID 17418807)
- Rosiglitazone inhibits the reaction [[Streptozocin co-treated with Dietary Fats] results in increased expression of NAMPT protein] (PMID 29441829)
- [Streptozocin co-treated with Dietary Fats] results in increased expression of NAMPT protein (PMID 29441829)
- [bisphenol A co-treated with Dietary Fats] results in increased expression of NCF1 mRNA (PMID 25112833)
- [Dietary Fats co-treated with Dietary Sucrose] results in increased expression of NCF1 mRNA (PMID 22284404)
- [Dietary Fats co-treated with Dietary Sucrose] results in increased expression of NCF1 protein (PMID 22284404)
- Resveratrol inhibits the reaction [[Dietary Fats co-treated with Dietary Sucrose] results in increased expression of NCF1 mRNA] (PMID 22284404)
- Resveratrol inhibits the reaction [[Dietary Fats co-treated with Dietary Sucrose] results in increased expression of NCF1 protein] (PMID 22284404)
- [Carbamazepine affects the susceptibility to [Dietary Fats co-treated with Streptozocin]] which results in decreased expression of NCF2 mRNA (PMID 35786680)
- 7,3'-dihydroxy-4'-methoxyisoflavone inhibits the reaction [[Dietary Fats co-treated with Streptozocin] results in decreased expression of NFE2L2 protein] (PMID 31726037)
- allyl isothiocyanate inhibits the reaction [Dietary Fats results in decreased expression of NFE2L2 protein] (PMID 30927557)
- allyl isothiocyanate inhibits the reaction [[Streptozocin co-treated with Dietary Fats] results in decreased expression of NFE2L2 protein] (PMID 30927557)
- [Atorvastatin co-treated with dapagliflozin] inhibits the reaction [[Fructose co-treated with Dietary Fats] results in increased expression of NFE2L2 protein] (PMID 32259528)
- Atorvastatin inhibits the reaction [[Fructose co-treated with Dietary Fats] results in increased expression of NFE2L2 protein] (PMID 32259528)
- bisacurone inhibits the reaction [[Dietary Sugars co-treated with Dietary Fats co-treated with Streptozocin] results in decreased expression of NFE2L2 mRNA] (PMID 36510688)
- Cholecalciferol inhibits the reaction [Dietary Fats results in decreased expression of NFE2L2 mRNA] (PMID 29653100)
- chromium histidinate inhibits the reaction [Dietary Fats results in decreased expression of NFE2L2 protein] (PMID 21539728)
- dapagliflozin inhibits the reaction [[Fructose co-treated with Dietary Fats] results in increased expression of NFE2L2 protein] (PMID 32259528)
- [Dietary Carbohydrates co-treated with Dietary Fats] results in decreased expression of NFE2L2 protein (PMID 22535755)
- [Dietary Fats co-treated with Dust] affects the expression of NFE2L2 mRNA (PMID 34745924)
- [Dietary Fats co-treated with Ethanol] results in decreased expression of NFE2L2 mRNA (PMID 30372842)
- [Dietary Fats co-treated with Streptozocin] results in decreased expression of NFE2L2 protein (PMID 31726037)
- [Dietary Fats co-treated with Sucrose] results in decreased expression of NFE2L2 mRNA (PMID 39986364)
- [Dietary Fats co-treated with Sucrose] results in decreased expression of NFE2L2 protein (PMID 39986364)
- [Dietary Sugars co-treated with Dietary Fats co-treated with Streptozocin] results in decreased expression of NFE2L2 mRNA (PMID 36510688)
- Dimethyl Fumarate inhibits the reaction [[Streptozocin co-treated with Dietary Fats] results in decreased expression of NFE2L2 protein] (PMID 36999408)
- Fish Oils inhibits the reaction [Dietary Fats results in decreased expression of NFE2L2 protein] (PMID 23551926)
- [Fructose co-treated with Dietary Fats] results in increased expression of NFE2L2 protein (PMID 32259528)
- Gallic Acid affects the reaction [[Dietary Fats co-treated with Dust] affects the expression of NFE2L2 mRNA] (PMID 34745924)
- [gamma-sitosterol co-treated with Dietary Fats co-treated with Sucrose] results in decreased expression of NFE2L2 mRNA (PMID 39986364)
- gamma-sitosterol inhibits the reaction [[Dietary Fats co-treated with Sucrose] results in decreased expression of NFE2L2 protein] (PMID 39986364)
- [Glyburide co-treated with Dimethyl Fumarate] inhibits the reaction [[Streptozocin co-treated with Dietary Fats] results in decreased expression of NFE2L2 protein] (PMID 36999408)
- Glyburide inhibits the reaction [[Dietary Sugars co-treated with Dietary Fats co-treated with Streptozocin] results in decreased expression of NFE2L2 mRNA] (PMID 36510688)
- Glyburide inhibits the reaction [[Streptozocin co-treated with Dietary Fats] results in decreased expression of NFE2L2 protein] (PMID 36999408)
- Melatonin inhibits the reaction [[Dietary Fats co-treated with Ethanol] results in decreased expression of NFE2L2 mRNA] (PMID 30372842)
- [Metformin co-treated with Dietary Fats co-treated with Sucrose] results in decreased expression of NFE2L2 protein (PMID 39986364)
- Metformin inhibits the reaction [[Dietary Fats co-treated with Sucrose] results in decreased expression of NFE2L2 mRNA] (PMID 39986364)
- Metformin inhibits the reaction [[Streptozocin co-treated with Dietary Fats] results in decreased expression of NFE2L2 protein] (PMID 36999408)
- Orlistat inhibits the reaction [Dietary Fats results in decreased expression of NFE2L2 mRNA] (PMID 32450208)
- Quercetin inhibits the reaction [[Dietary Carbohydrates co-treated with Dietary Fats] results in decreased expression of NFE2L2 protein] (PMID 22535755)
- Resveratrol inhibits the reaction [Dietary Fats results in decreased expression of NFE2L2 protein] (PMID 23551926)
- [Streptozocin co-treated with Dietary Fats] results in decreased expression of NFE2L2 protein (PMID 30927557, 36999408)
- Bilirubin inhibits the reaction [[Streptozocin co-treated with Dietary Fats] results in increased expression of NFKB1 mRNA] (PMID 37054934)
- [Dietary Fats co-treated with Ethanol] results in increased expression of NFKB1 mRNA (PMID 30372842)
- [Dietary Fats co-treated with Streptozocin] results in increased expression of NFKB1 mRNA (PMID 31100278)
- Dimethyl Fumarate inhibits the reaction [[Streptozocin co-treated with Dietary Fats] results in increased expression of NFKB1 protein] (PMID 36999408)
- Fungal Polysaccharides inhibits the reaction [[Dietary Fats co-treated with Streptozocin] results in increased expression of NFKB1 mRNA] (PMID 31100278)
- [Glyburide co-treated with Dimethyl Fumarate] inhibits the reaction [[Streptozocin co-treated with Dietary Fats] results in increased expression of NFKB1 protein] (PMID 36999408)
- Glyburide inhibits the reaction [[Streptozocin co-treated with Dietary Fats] results in increased expression of NFKB1 protein] (PMID 36999408)
- Melatonin inhibits the reaction [[Dietary Fats co-treated with Ethanol] results in increased expression of NFKB1 mRNA] (PMID 30372842)
- Metformin inhibits the reaction [[Dietary Fats co-treated with Streptozocin] results in increased expression of NFKB1 mRNA] (PMID 31100278)
- Metformin inhibits the reaction [[Streptozocin co-treated with Dietary Fats] results in increased expression of NFKB1 protein] (PMID 36999408)
- [Streptozocin co-treated with Dietary Fats] results in increased expression of NFKB1 mRNA (PMID 37054934)
- [Streptozocin co-treated with Dietary Fats] results in increased expression of NFKB1 protein (PMID 36999408)
- Cadmium promotes the reaction [Dietary Fats results in increased expression of NLRP3 mRNA] (PMID 39142430)
- Coconut Oil inhibits the reaction [Dietary Fats results in increased expression of NLRP3 mRNA] (PMID 29729307)
- [dapagliflozin co-treated with Atorvastatin] inhibits the reaction [[Dietary Fats co-treated with Fructose] results in increased expression of NLRP3 protein] (PMID 34939712)
- [Dietary Fats co-treated with estradiol 3-benzoate] results in increased expression of NLRP3 mRNA (PMID 39368565)
- [Dietary Fats co-treated with estradiol 3-benzoate] results in increased expression of NLRP3 protein (PMID 39368565)
- [Dietary Fats co-treated with Fructose] results in increased expression of NLRP3 protein (PMID 34939712)
- Dimethyl Fumarate inhibits the reaction [[Streptozocin co-treated with Dietary Fats] results in increased expression of NLRP3 protein] (PMID 36999408)
- [Glyburide co-treated with Dimethyl Fumarate] inhibits the reaction [[Streptozocin co-treated with Dietary Fats] results in increased expression of NLRP3 protein] (PMID 36999408)
- Glyburide inhibits the reaction [[Streptozocin co-treated with Dietary Fats] results in increased expression of NLRP3 protein] (PMID 36999408)
- [Lead co-treated with Dietary Fats] results in increased expression of NLRP3 protein (PMID 37244597)
- [Streptozocin co-treated with Dietary Fats] results in increased expression of NLRP3 protein (PMID 36999408)
- Dichlorodiphenyl Dichloroethylene inhibits the reaction [Dietary Fats results in increased expression of NMU mRNA] (PMID 28572628)
- [bisphenol A co-treated with Dietary Fats] results in decreased expression of NOS1 protein (PMID 31489946)
- Dichlorodiphenyl Dichloroethylene inhibits the reaction [Dietary Fats results in increased expression of NOS1 mRNA] (PMID 28572628)
- [Dietary Fats co-treated with Dichlorodiphenyl Dichloroethylene] results in decreased expression of NOS1 mRNA (PMID 30415545)
- Resveratrol inhibits the reaction [[bisphenol A co-treated with Dietary Fats] results in decreased expression of NOS1 protein] (PMID 31489946)
- bisacurone inhibits the reaction [[Dietary Sugars co-treated with Dietary Fats co-treated with Streptozocin] results in increased expression of NOS2 mRNA] (PMID 36510688)
- bisphenol A diglycidyl ether inhibits the reaction [caryophyllene inhibits the reaction [[Dietary Fats co-treated with Fructose] results in increased expression of NOS2 protein]] (PMID 30343038)
- caryophyllene inhibits the reaction [[Dietary Fats co-treated with Fructose] results in increased expression of NOS2 protein] (PMID 30343038)
- cobaltiprotoporphyrin inhibits the reaction [Dietary Fats results in increased expression of NOS2 protein] (PMID 22193921)
- [Dietary Fats co-treated with Ethanol] results in increased expression of NOS2 mRNA (PMID 30372842)
- [Dietary Fats co-treated with Fructose] results in increased expression of NOS2 protein (PMID 30343038)
- [Dietary Fats co-treated with Sucrose] results in increased expression of NOS2 mRNA (PMID 39986364)
- [Dietary Sugars co-treated with Dietary Fats co-treated with Streptozocin] results in increased expression of NOS2 mRNA (PMID 36510688)
- gamma-sitosterol inhibits the reaction [[Dietary Fats co-treated with Sucrose] results in increased expression of NOS2 mRNA] (PMID 39986364)
- Glyburide inhibits the reaction [[Dietary Sugars co-treated with Dietary Fats co-treated with Streptozocin] results in increased expression of NOS2 mRNA] (PMID 36510688)
- iodopravadoline inhibits the reaction [caryophyllene inhibits the reaction [[Dietary Fats co-treated with Fructose] results in increased expression of NOS2 protein]] (PMID 30343038)
- Melatonin inhibits the reaction [[Dietary Fats co-treated with Ethanol] results in increased expression of NOS2 mRNA] (PMID 30372842)
- Melatonin inhibits the reaction [Dietary Fats results in increased expression of NOS2 mRNA] (PMID 30372842)
- Metformin inhibits the reaction [[Dietary Fats co-treated with Sucrose] results in increased expression of NOS2 mRNA] (PMID 39986364)
- Orlistat inhibits the reaction [Dietary Fats results in increased expression of NOS2 mRNA] (PMID 32450208)
- Orlistat inhibits the reaction [Dietary Fats results in increased expression of NOS2 protein] (PMID 32450208)
- Pioglitazone inhibits the reaction [[Dietary Fats co-treated with Fructose] results in increased expression of NOS2 protein] (PMID 30343038)
- [bisphenol A co-treated with Dietary Fats] results in decreased expression of NOS3 protein (PMID 31489946)
- bisphenol A diglycidyl ether inhibits the reaction [caryophyllene inhibits the reaction [[Dietary Fats co-treated with Fructose] results in decreased expression of NOS3 protein]] (PMID 30343038)
- caryophyllene inhibits the reaction [[Dietary Fats co-treated with Fructose] results in decreased expression of NOS3 protein] (PMID 30343038)
- cobaltiprotoporphyrin inhibits the reaction [Dietary Fats results in decreased phosphorylation of NOS3 protein] (PMID 25959017)
- [Dietary Fats co-treated with Fructose] results in decreased expression of NOS3 protein (PMID 30343038)
- esculetin inhibits the reaction [Dietary Fats results in decreased expression of NOS3 mRNA] (PMID 28946194)
- esculetin inhibits the reaction [[Streptozocin co-treated with Dietary Fats] results in decreased expression of NOS3 mRNA] (PMID 28946194)
- iodopravadoline inhibits the reaction [caryophyllene inhibits the reaction [[Dietary Fats co-treated with Fructose] results in decreased expression of NOS3 protein]] (PMID 30343038)
- Pioglitazone inhibits the reaction [[Dietary Fats co-treated with Fructose] results in decreased expression of NOS3 protein] (PMID 30343038)
- Resveratrol inhibits the reaction [[bisphenol A co-treated with Dietary Fats] results in decreased expression of NOS3 protein] (PMID 31489946)
- [Streptozocin co-treated with Dietary Fats] results in decreased expression of NOS3 mRNA (PMID 28946194)
- tin protoporphyrin IX inhibits the reaction [cobaltiprotoporphyrin inhibits the reaction [Dietary Fats results in decreased phosphorylation of NOS3 protein]] (PMID 25959017)
- [Cholecalciferol co-treated with Dietary Fats co-treated with Particulate Matter] results in increased expression of NOTCH1 mRNA (PMID 36603807)
- [Cholecalciferol co-treated with Dietary Fats co-treated with Particulate Matter] results in increased expression of NOTCH2 mRNA (PMID 36603807)
- [Cholecalciferol co-treated with Dietary Fats co-treated with Particulate Matter] results in increased expression of NOTCH2 protein (PMID 36603807)
- [Cholecalciferol co-treated with Dietary Fats co-treated with Particulate Matter] results in increased expression of NOTCH3 mRNA (PMID 36603807)
- [Cholecalciferol co-treated with Dietary Fats co-treated with Particulate Matter] results in increased expression of NOTCH4 mRNA (PMID 36603807)
- [Cholecalciferol co-treated with Dietary Fats co-treated with Particulate Matter] results in increased expression of NOTCH4 protein (PMID 36603807)
- [Diethylnitrosamine co-treated with Dietary Fats] results in increased expression of NOX4 mRNA (PMID 30298849)
- Metformin inhibits the reaction [[Streptozocin co-treated with Dietary Fats] results in increased expression of NOX4 protein] (PMID 35085591)
- Plant Extracts inhibits the reaction [Dietary Fats results in increased expression of NOX4 protein] (PMID 30643537)
- [Streptozocin co-treated with Dietary Fats] results in increased expression of NOX4 protein (PMID 35085591)
- Ethanol affects the reaction [Dietary Fats affects the expression of NPHS1 protein] (PMID 31811911)
- Resveratrol inhibits the reaction [Dietary Fats results in decreased expression of NPHS1 protein] (PMID 25025298)
- Resveratrol inhibits the reaction [Dietary Fats results in decreased expression of NPHS2 protein] (PMID 25025298)
- Chlorogenic Acid inhibits the reaction [[Streptozocin co-treated with Dietary Fats co-treated with Fructose] results in increased expression of NPPB protein] (PMID 34801538)
- [Streptozocin co-treated with Dietary Fats co-treated with Fructose] results in increased expression of NPPB protein (PMID 34801538)
- [Dietary Fats co-treated with Dietary Sucrose] results in increased expression of NPY mRNA (PMID 29056104)
- [Dietary Fats co-treated with Sucrose] results in decreased expression of NQO1 mRNA (PMID 39986364)
- [gamma-sitosterol co-treated with Dietary Fats co-treated with Sucrose] results in decreased expression of NQO1 mRNA (PMID 39986364)
- [Metformin co-treated with Dietary Fats co-treated with Sucrose] results in decreased expression of NQO1 mRNA (PMID 39986364)
- Capsaicin inhibits the reaction [Dietary Fats results in increased expression of NQO2 protein] (PMID 20359164)
- Dietary Fats promotes the reaction [2,2',4,4'-tetrabromodiphenyl ether results in increased expression of NR0B1 protein] (PMID 28300557)
- [nuciferine co-treated with Dietary Fats] results in decreased expression of NR0B2 mRNA (PMID 36106619)
- Resveratrol inhibits the reaction [Dietary Fats results in increased expression of NR1D1 mRNA] (PMID 23537522)
- Bezafibrate inhibits the reaction [Dietary Fats results in increased expression of NR1H3 mRNA] (PMID 26190035)
- [Chitosan co-treated with Fish Oils] inhibits the reaction [Dietary Fats results in increased expression of NR1H3 protein] (PMID 28987369)
- [Dietary Fats co-treated with Sucrose] results in increased expression of NR1H3 protein (PMID 39746502)
- [[gluconic acid results in increased abundance of Magnesium] co-treated with [Sodium Selenite results in increased abundance of Selenium]] affects the reaction [Dietary Fats results in increased expression of NR1H3 mRNA] (PMID 30031400)
- Metformin inhibits the reaction [[Dietary Fats co-treated with Sucrose] results in increased expression of NR1H3 protein] (PMID 39746502)
- oxymatrine inhibits the reaction [[Dietary Fats co-treated with Sucrose] results in increased expression of NR1H3 protein] (PMID 39746502)
- 1,3,7,9-tetramethyluric acid inhibits the reaction [[Dietary Fats co-treated with Ethanol co-treated with Carbon Tetrachloride] results in decreased expression of NR1H4 protein] (PMID 35872049)
- [Dietary Fats co-treated with Ethanol co-treated with Carbon Tetrachloride] results in decreased expression of NR1H4 protein (PMID 35872049)
- Diosgenin affects the reaction [Dietary Fats affects the expression of NR1H4 mRNA] (PMID 33383043)
- Diosgenin affects the reaction [Dietary Fats affects the expression of NR1H4 protein] (PMID 33383043)
- nuciferine inhibits the reaction [Dietary Fats results in increased expression of NR1H4 mRNA] (PMID 36106619)
- nuciferine inhibits the reaction [Dietary Fats results in increased expression of NR1H4 protein] (PMID 36106619)
- Simvastatin affects the reaction [Dietary Fats affects the expression of NR1H4 mRNA] (PMID 33383043)
- Simvastatin affects the reaction [Dietary Fats affects the expression of NR1H4 protein] (PMID 33383043)
- Atorvastatin promotes the reaction [Dietary Fats results in increased expression of NR1I2 protein] (PMID 26616219)
- [Dietary Fats co-treated with Dietary Sucrose] affects the localization of NR1I3 protein (PMID 17967931)
- [Dietary Fats co-treated with Dietary Sucrose] results in increased expression of NR1I3 mRNA (PMID 17967931)
- [Dietary Fats co-treated with Polyphenols] results in decreased expression of NR3C1 mRNA (PMID 22715380)
- Ethanol affects the reaction [Dietary Fats affects the expression of NR3C1 mRNA] (PMID 31811911)
- Ethanol affects the reaction [Dietary Fats affects the expression of NR3C1 protein] (PMID 31811911)
- [Diethylnitrosamine co-treated with Dietary Fats co-treated with Canrenoic Acid co-treated with isoquercitrin analog] results in increased expression of NR3C2 mRNA (PMID 30298849)
- Resveratrol inhibits the reaction [Dietary Fats results in decreased expression of NRF1 mRNA] (PMID 21632075)
- [Dietary Fats co-treated with Cholesterol, Dietary co-treated with cyanoginosin LR] results in increased expression of NTS mRNA (PMID 34740672)
- [Niacin co-treated with Chromium] inhibits the reaction [Dietary Fats results in increased expression of OLR1 mRNA] (PMID 18622720)
- [Niacin co-treated with Chromium] inhibits the reaction [Dietary Fats results in increased expression of OLR1 protein] (PMID 18622720)
- Capsaicin inhibits the reaction [Dietary Fats results in decreased expression of OR2AK6E protein] (PMID 20359164)
- Dietary Fats results in increased expression of and results in increased cleavage of PARP1 protein (PMID 27551045)
- Metformin inhibits the reaction [Dietary Fats results in increased expression of and results in increased cleavage of PARP1 protein] (PMID 27551045)
- Biological Products inhibits the reaction [[Dietary Fats co-treated with Sucrose] results in increased expression of PCK1 mRNA] (PMID 31175915)
- [bisphenol A co-treated with Dietary Fats] results in increased expression of PCK1 protein (PMID 25112833)
- bisphenol A promotes the reaction [Dietary Fats results in increased expression of PCK1 mRNA] (PMID 25112833)
- [Dietary Fats co-treated with Sucrose] results in increased expression of PCK1 mRNA (PMID 31175915)
- Dietary Fats promotes the reaction [Diethylnitrosamine results in increased expression of PCNA protein] (PMID 19004024)
- [Diethylnitrosamine co-treated with Dietary Fats] results in increased expression of PCNA protein (PMID 19551842)
- Lycopene inhibits the reaction [[Diethylnitrosamine co-treated with Dietary Fats] results in increased expression of PCNA protein] (PMID 19551842)
- Plant Extracts inhibits the reaction [[Diethylnitrosamine co-treated with Dietary Fats] results in increased expression of PCNA protein] (PMID 19551842)
- [Dietary Fats co-treated with Cholesterol, Dietary co-treated with cyanoginosin LR] results in increased expression of PDGFD mRNA (PMID 34740672)
- 6-chloro-2,3,4,9-tetrahydro-1H-carbazole-1-carboxamide inhibits the reaction [Dietary Fats results in increased phosphorylation of PDGFRB protein] (PMID 31981641)
- Dietary Fats results in increased expression of and results in increased phosphorylation of PDGFRB protein (PMID 31981641)
- [Diethylhexyl Phthalate co-treated with Dietary Fats] results in increased expression of PDK4 protein (PMID 31732953)
- [Margarine co-treated with Dietary Fats] results in increased expression of PDK4 mRNA (PMID 24450870)
- [Olive Oil co-treated with Dietary Fats] results in increased expression of PDK4 mRNA (PMID 24450870)
- [Dietary Fats co-treated with Cholesterol, Dietary co-treated with cyanoginosin LR] results in increased expression of PDPN mRNA (PMID 34740672)
- Resveratrol inhibits the reaction [Dietary Fats results in decreased expression of PDX1 mRNA] (PMID 25228148)
- Resveratrol inhibits the reaction [Dietary Fats results in decreased expression of PDX1 protein] (PMID 25228148)
- [Dietary Fats affects the expression of and affects the activity of TEAD1 protein] which results in decreased expression of PENK protein alternative form (PMID 24147051)
- [Dietary Fats results in decreased expression of and results in decreased activity of YAP1 protein] which results in decreased expression of PENK protein alternative form (PMID 24147051)
- [Dietary Fats co-treated with Dietary Sucrose] results in decreased expression of PIK3CB mRNA (PMID 29056104)
- [Fructose co-treated with Dietary Fats] results in decreased expression of PIK3R1 protein (PMID 32259528)
- [Streptozocin co-treated with Dietary Fats] results in decreased expression of PITPNC1 mRNA (PMID 20665664)
- [Dietary Fats co-treated with Dietary Sugars] results in decreased expression of PLEC protein (PMID 33729641)
- apple polyphenol extract inhibits the reaction [[Dietary Sucrose co-treated with Dietary Fats] results in increased expression of PLIN1 mRNA] (PMID 23529981)
- [Dietary Sucrose co-treated with Dietary Fats] results in increased expression of PLIN1 mRNA (PMID 23529981)
- [dapagliflozin co-treated with Atorvastatin] inhibits the reaction [[Dietary Fats co-treated with Fructose] results in increased expression of PLIN2 protein] (PMID 34939712)
- [Dietary Fats co-treated with Dietary Sugars] results in increased expression of PLIN2 protein (PMID 33729641)
- [Dietary Fats co-treated with Fructose] results in increased expression of PLIN2 protein (PMID 34939712)
- [Dietary Fats co-treated with Sucrose] results in increased expression of PLIN2 protein (PMID 39746502)
- Metformin inhibits the reaction [[Dietary Fats co-treated with Sucrose] results in increased expression of PLIN2 protein] (PMID 39746502)
- oxymatrine inhibits the reaction [[Dietary Fats co-treated with Sucrose] results in increased expression of PLIN2 protein] (PMID 39746502)
- Catechin inhibits the reaction [Dietary Fats results in decreased expression of PNPLA2 mRNA] (PMID 23365609)
- [Diethylnitrosamine co-treated with Dietary Fats co-treated with Canrenoic Acid] results in increased expression of PNPLA2 mRNA (PMID 30298849)
- Plant Extracts inhibits the reaction [Dietary Fats results in decreased expression of PNPLA2 mRNA] (PMID 23365609)
- polyphyllin I inhibits the reaction [Dietary Fats results in decreased expression of PNPLA2 mRNA] (PMID 36120828)
- polyphyllin I inhibits the reaction [Dietary Fats results in decreased expression of PNPLA2 protein] (PMID 36120828)
- Acetylcysteine inhibits the reaction [Dietary Fats results in increased expression of PNPLA3 mRNA] (PMID 21051528)
- [Diethylnitrosamine co-treated with Dietary Fats co-treated with Canrenoic Acid] results in increased expression of POLDIP2 mRNA (PMID 30298849)
- [Butter co-treated with Dietary Fats] results in increased expression of POMC mRNA (PMID 23038630)
- [Margarine co-treated with Dietary Fats] results in increased expression of POMC mRNA (PMID 23038630)
- Boron inhibits the reaction [Dietary Fats results in decreased expression of PPAR mRNA] (PMID 36419211)
